ccdc40 (ZFIN:ZDB-GENE-060503-723)
GO-CAM causal activity model. Organism: Danio rerio.

Annotated activities:
- ccdc40 acts causally upstream of or within axoneme assembly [mutant phenotype: PMID 17576052]
- ccdc40 acts causally upstream of or within cilium assembly [mutant phenotype: PMID 21131974]
- ccdc40 acts causally upstream of or within cilium movement [mutant phenotype: PMID 21131974]
- ccdc40 acts causally upstream of or within heart looping [mutant phenotype: PMID 9334285]
- ccdc40 acts causally upstream of or within embryonic heart tube morphogenesis [mutant phenotype: PMID 9334285]
- ccdc40 acts causally upstream of or within pronephros development [mutant phenotype: PMID 9007249]
- ccdc40 acts causally upstream of or within determination of left/right symmetry [mutant phenotype: PMID 21131974]
- ccdc40 acts causally upstream of or within heart jogging [mutant phenotype: PMID 9334285]
- ccdc40 acts causally upstream of or within epithelial cilium movement involved in extracellular fluid movement [mutant phenotype: PMID 17576052]